Anticancer Activity of Erianin: Cancer-Specific Target Prediction Based on Network Pharmacology
Anticancer Activity of Erianin: Cancer-Specific Target Prediction Based on Network Pharmacology. Lili Yan, et al. Front Mol Biosci. 2022;9:862932. PMC8968680, F2

Schematic of the PI3K–AKT signaling pathway. This figure shows the important cascades associated with the PI3K–AKT signaling pathway that involves in cell angiogenesis, proliferation, and apoptosis. The proteins marked in red represent the potential targets of erianin predicted in this study. The reported signaling pathways involved in anticancer mechanisms of erianin are framed in gray.

Candidate Homo sapiens genes, from OCR of the figure and alias matching: MTOR, BAD, CASP9, MDM2, APC, CCND1
Candidate Mus musculus genes, from OCR of the figure and alias matching: Mtor, Bad, Casp9, Mdm2, Apc, Myc, Ccnd1
